Folate hydrolase (prostate-specific membrane antigen) 1
Class: enzyme
Family: M28: Aminopeptidase Y
Genes: human FOLH1; mouse Folh1; rat Folh1

Ligands:
1. Approved drug: capromab (antibody, binding; human)
2. compound 8d [PMID: 15027864] (inhibitor, inhibition; pKi 8.5; human; PMID 15027864)
3. vipivotide tetraxetan (inhibitor, inhibition; pKi 9.4; human; PMID 25883127)